Curated chemical-gene interactions, Comparative Toxicogenomics Database (part 8 of 9)
Organism: Rattus norvegicus

- the compound promotes the reaction [Vorinostat results in increased expression of CYP1A1 mRNA] (PMID 39580082)
- the compound results in increased expression of and results in increased activity of CYP1A1 protein (PMID 11585058, 12851740, 22159698)
- tin mesoporphyrin inhibits the reaction [arsenite inhibits the reaction [the compound results in increased activity of CYP1A1 protein]] (PMID 22159698)
- TNF protein inhibits the reaction [the compound results in increased expression of CYP1A1 mRNA] (PMID 17557910)
- TNF protein inhibits the reaction [the compound results in increased expression of CYP1A1 protein] (PMID 17557910)
- Tolcapone inhibits the reaction [the compound results in increased activity of CYP1A1 protein] (PMID 18493746)
- Vitamin K 3 inhibits the reaction [the compound results in increased activity of CYP1A1 protein] (PMID 18493746)
- W 7 inhibits the reaction [the compound results in increased expression of CYP1A1 protein] (PMID 23298284)
- 1-nitropyrene inhibits the reaction [the compound results in increased activity of CYP1A2 protein] (PMID 18493746)
- 2,4-Dinitrophenol inhibits the reaction [the compound results in increased activity of CYP1A2 protein] (PMID 18493746)
- 2,7-dinitrofluorene inhibits the reaction [the compound results in increased activity of CYP1A2 protein] (PMID 18493746)
- Acetaminophen inhibits the reaction [the compound results in increased activity of CYP1A2 protein] (PMID 18493746)
- alpha-naphthoflavone inhibits the reaction [the compound results in increased activity of CYP1A2 protein] (PMID 18493746)
- Aminoquinolines inhibits the reaction [the compound results in increased activity of CYP1A2 protein] (PMID 18493746)
- arsenite inhibits the reaction [the compound results in increased expression of and results in increased activity of CYP1A2 protein] (PMID 22159698)
- arsenite inhibits the reaction [the compound results in increased expression of CYP1A2 mRNA] (PMID 22159698)
- Benzo(a)pyrene inhibits the reaction [the compound results in increased activity of CYP1A2 protein] (PMID 18493746)
- beta-Naphthoflavone inhibits the reaction [the compound results in increased activity of CYP1A2 protein] (PMID 18493746)
- Cisplatin inhibits the reaction [the compound results in increased activity of CYP1A2 protein] (PMID 18493746)
- Clozapine inhibits the reaction [the compound results in increased activity of CYP1A2 protein] (PMID 18493746)
- CYP1A2 protein binds to and affects the abundance of the compound (PMID 16966094)
- Dexamethasone promotes the reaction [the compound results in increased expression of CYP1A2 mRNA] (PMID 17690134)
- Ditiocarb inhibits the reaction [the compound results in increased activity of CYP1A2 protein] (PMID 18493746)
- Doxorubicin inhibits the reaction [the compound results in increased activity of CYP1A2 protein] (PMID 18493746)
- Drugs, Chinese Herbal promotes the reaction [the compound results in increased expression of CYP1A2 mRNA] (PMID 16901605)
- ellipticine inhibits the reaction [the compound results in increased activity of CYP1A2 protein] (PMID 18493746)
- furafylline inhibits the reaction [the compound results in increased activity of CYP1A2 protein] (PMID 18493746)
- Hemin inhibits the reaction [arsenite inhibits the reaction [the compound results in increased activity of CYP1A2 protein]] (PMID 22159698)
- Hydralazine inhibits the reaction [the compound results in increased activity of CYP1A2 protein] (PMID 18493746)
- Levodopa inhibits the reaction [the compound results in increased activity of CYP1A2 protein] (PMID 18493746)
- Melphalan inhibits the reaction [the compound results in increased activity of CYP1A2 protein] (PMID 18493746)
- Methylcholanthrene inhibits the reaction [the compound results in increased activity of CYP1A2 protein] (PMID 18493746)
- Mifepristone inhibits the reaction [Dexamethasone promotes the reaction [the compound results in increased expression of CYP1A2 mRNA]] (PMID 17690134)
- Orphenadrine inhibits the reaction [the compound results in increased activity of CYP1A2 protein] (PMID 18493746)
- Rifampin inhibits the reaction [the compound results in increased activity of CYP1A2 protein] (PMID 18493746)
- Tacrine inhibits the reaction [the compound results in increased activity of CYP1A2 protein] (PMID 18493746)
- [the compound co-treated with 2,3,4,7,8-pentachlorodibenzofuran co-treated with 3,4,5,3',4'-pentachlorobiphenyl] results in increased activity of CYP1A2 protein (PMID 17342195)
- the compound inhibits the reaction [CYP1A2 protein results in decreased methylation of 7-methoxyresorufin] (PMID 12635099)
- the compound promotes the reaction [CYP1A2 protein affects the metabolism of bromodichloromethane] (PMID 12062927)
- the compound results in increased expression of and results in increased activity of CYP1A2 protein (PMID 11585058, 22159698, 9707506)
- [the compound results in increased expression of and results in increased activity of CYP1A2 protein] which results in increased activity of 2-amino-3,4-dimethylimidazo(4,5-f)quinoline (PMID 11585058)
- tin mesoporphyrin inhibits the reaction [arsenite inhibits the reaction [the compound results in increased activity of CYP1A2 protein]] (PMID 22159698)
- Tolcapone inhibits the reaction [the compound results in increased activity of CYP1A2 protein] (PMID 18493746)
- Vitamin K 3 inhibits the reaction [the compound results in increased activity of CYP1A2 protein] (PMID 18493746)
- 2-methyl-2H-pyrazole-3-carboxylic acid (2-methyl-4-o-tolylazophenyl)amide inhibits the reaction [the compound results in increased expression of CYP1B1 mRNA] (PMID 23196670, 29738842)
- Cycloheximide promotes the reaction [the compound results in increased expression of CYP1B1 mRNA] (PMID 39580082)
- Dexamethasone inhibits the reaction [the compound results in increased expression of CYP1B1 mRNA] (PMID 9804617)
- Dexamethasone inhibits the reaction [the compound results in increased expression of CYP1B1 protein] (PMID 9804617)
- Dexamethasone promotes the reaction [the compound results in increased expression of CYP1B1 mRNA] (PMID 17690134)
- Drugs, Chinese Herbal promotes the reaction [the compound results in increased expression of CYP1B1 mRNA] (PMID 16901605)
- Emetine promotes the reaction [the compound results in increased expression of CYP1B1 mRNA] (PMID 39580082)
- Estradiol inhibits the reaction [the compound results in increased expression of CYP1B1 mRNA] (PMID 32668270)
- Mifepristone inhibits the reaction [Dexamethasone inhibits the reaction [the compound results in increased expression of CYP1B1 mRNA]] (PMID 9804617)
- Mifepristone inhibits the reaction [Dexamethasone promotes the reaction [the compound results in increased expression of CYP1B1 mRNA]] (PMID 17690134)
- Progesterone inhibits the reaction [the compound results in increased expression of CYP1B1 mRNA] (PMID 32668270)
- the compound promotes the reaction [Benzo(a)pyrene results in increased expression of CYP1B1 protein] (PMID 16198082)
- the compound promotes the reaction [Cycloheximide results in increased expression of CYP1B1 mRNA] (PMID 39580082)
- the compound promotes the reaction [Emetine results in increased expression of CYP1B1 mRNA] (PMID 39580082)
- TNF protein promotes the reaction [the compound results in increased expression of CYP1B1 mRNA] (PMID 17557910)
- TNF protein promotes the reaction [the compound results in increased expression of CYP1B1 protein] (PMID 17557910, 25233930)
- EIF2S1 mutant form promotes the reaction [the compound results in increased expression of DDIT3 protein] (PMID 24932542)
- salubrinal inhibits the reaction [the compound results in increased expression of DDIT3 protein] (PMID 24932542)
- geldanamycin inhibits the reaction [the compound inhibits the reaction [EGF protein binds to EGFR protein]] (PMID 9605431)
- the compound inhibits the reaction [EGF protein binds to EGFR protein] (PMID 9605431)
- [Diethylnitrosamine co-treated with the compound] results in decreased expression of EGFR protein (PMID 8403215)
- the compound results in decreased expression of and affects the localization of EGFR protein (PMID 11752688)
- EIF2S1 mutant form inhibits the reaction [the compound results in increased expression of HSPA5 protein] (PMID 24932542)
- salubrinal promotes the reaction [the compound results in increased phosphorylation of EIF2S1 protein] (PMID 24932542)
- IGF1 protein inhibits the reaction [the compound results in decreased phosphorylation of and results in decreased activity of EIF4EBP1 protein] (PMID 23639626)
- the compound results in decreased phosphorylation of and results in decreased activity of EIF4EBP1 protein (PMID 23639626)
- [the compound co-treated with Ethinyl Estradiol] results in increased expression of FOSL1 protein (PMID 8625438)
- 2-methyl-2H-pyrazole-3-carboxylic acid (2-methyl-4-o-tolylazophenyl)amide inhibits the reaction [the compound results in increased expression of FOXQ1 mRNA] (PMID 23196670)
- 2-methyl-2H-pyrazole-3-carboxylic acid (2-methyl-4-o-tolylazophenyl)amide inhibits the reaction [the compound results in increased expression of FOXQ1 protein] (PMID 23196670)
- Dexamethasone promotes the reaction [the compound results in increased expression of FOXQ1 mRNA] (PMID 17690134)
- Mifepristone inhibits the reaction [Dexamethasone promotes the reaction [the compound results in increased expression of FOXQ1 mRNA]] (PMID 17690134)
- estradiol 17 beta-cypionate promotes the reaction [[the compound co-treated with Gonadotropins, Equine] results in increased expression of FSHB protein] (PMID 12606454)
- estradiol 17 beta-cypionate promotes the reaction [[the compound co-treated with Gonadotropins, Equine] results in increased secretion of FSHB protein] (PMID 12606454)
- Mifepristone promotes the reaction [[the compound co-treated with Gonadotropins, Equine] results in increased expression of FSHB protein] (PMID 12606454)
- Pentobarbital inhibits the reaction [[the compound co-treated with Gonadotropins, Equine] results in increased expression of FSHB protein] (PMID 12606454)
- [the compound co-treated with FSHB protein] results in increased expression of HSD3B6 mRNA (PMID 11026553)
- [the compound co-treated with Gonadotropins, Equine] results in increased expression of FSHB protein (PMID 12606454)
- the compound inhibits the reaction [8-Bromo Cyclic Adenosine Monophosphate results in increased expression of FSHB mRNA] (PMID 10746652)
- the compound inhibits the reaction [FSHB protein results in increased expression of FSHR mRNA] (PMID 10746652)
- the compound inhibits the reaction [FSHB protein results in increased expression of LHCGR promoter] (PMID 12770741)
- the compound results in decreased expression of [FSHB protein results in increased expression of LHB mRNA] (PMID 15746889)
- 2-methyl-2H-pyrazole-3-carboxylic acid (2-methyl-4-o-tolylazophenyl)amide inhibits the reaction [the compound results in increased expression of FST mRNA] (PMID 23196670)
- GDNF protein inhibits the reaction [the compound results in decreased expression of TJP1 protein] (PMID 26582458)
- the compound inhibits the reaction [GNRH1 protein results in increased expression of LHB mRNA] (PMID 21467749)
- Thioctic Acid inhibits the reaction [the compound results in decreased expression of GNRHR mRNA] (PMID 28070105)
- the compound promotes the reaction [GRB2 protein binds to SOS1 protein] (PMID 9918770)
- the compound promotes the reaction [SHC1 protein binds to [GRB2 protein binds to SOS1 protein]] (PMID 9918770)
- 2-(4-morpholinyl)-8-phenyl-4H-1-benzopyran-4-one inhibits the reaction [the compound results in increased phosphorylation of GSK3B protein] (PMID 24231000)
- Vitamin E inhibits the reaction [the compound results in decreased activity of GSR protein] (PMID 12355564)
- Dexamethasone promotes the reaction [the compound results in increased activity of GSTA2 protein] (PMID 7587946)
- Dexamethasone promotes the reaction [the compound results in increased expression of GSTA2 mRNA] (PMID 17690134)
- Mifepristone inhibits the reaction [Dexamethasone promotes the reaction [the compound results in increased expression of GSTA2 mRNA]] (PMID 17690134)
- 2-methyl-2H-pyrazole-3-carboxylic acid (2-methyl-4-o-tolylazophenyl)amide inhibits the reaction [the compound results in increased expression of HBEGF mRNA] (PMID 23196670)
- [the compound co-treated with LEP protein] affects the expression of HCRT mRNA (PMID 15977195)
- [the compound co-treated with LEP protein] affects the expression of HCRTR2 mRNA (PMID 15977195)
- [the compound co-treated with LEP protein] affects the expression of HDC mRNA (PMID 15977195)
- Flunarizine inhibits the reaction [the compound results in increased secretion of [HEXB protein binds to HEXA protein]] (PMID 19546254)
- Mibefradil inhibits the reaction [the compound results in increased secretion of [HEXB protein binds to HEXA protein]] (PMID 19546254)
- the compound results in increased secretion of [HEXB protein binds to HEXA protein] (PMID 19546254)
- [arsenite co-treated with the compound] results in increased expression of HMOX1 mRNA (PMID 22159698)
- Gonadotropins, Equine inhibits the reaction [the compound results in decreased expression of HSD3B1 mRNA] (PMID 19276399)
- salubrinal promotes the reaction [the compound results in increased expression of HSPA5 protein] (PMID 24932542)
- the compound inhibits the reaction [IGF1 protein results in increased phosphorylation of IRS1 protein] (PMID 23639626)
- the compound inhibits the reaction [IGF1 protein results in increased phosphorylation of MAPK1 protein] (PMID 23639626)
- the compound inhibits the reaction [IGF1 protein results in increased phosphorylation of MAPK3 protein] (PMID 23639626)
- the compound results in decreased expression of [IGF1 protein results in increased stability of LHB mRNA] (PMID 15746889)
- the compound inhibits the reaction [Estrogens results in increased expression of IGF2 mRNA] (PMID 14669216)
- the compound results in increased expression of and results in increased secretion of IGFBP4 protein (PMID 23639626)
- the compound inhibits the reaction [Estrogens results in decreased expression of IGFBP6 mRNA] (PMID 14669216)
- the compound results in increased expression of and results in increased phosphorylation of IKBKB protein (PMID 12361703)
- [the compound co-treated with enterotoxin B, staphylococcal] results in increased expression of IL2 protein (PMID 9717081)
- the compound promotes the reaction [enterotoxin B, staphylococcal results in increased expression of IL2 protein] (PMID 9717081)
- the compound inhibits the reaction [Antigens, Dermatophagoides results in increased expression of IL5 mRNA] (PMID 11399795)
- Flunarizine inhibits the reaction [the compound results in increased secretion of INS1 protein] (PMID 19546254)
- [the compound co-treated with LEP protein] affects the expression of INSR mRNA (PMID 15977195)
- [the compound co-treated with Ethinyl Estradiol] results in increased expression of JUN protein (PMID 8625438)
- the compound affects the localization of and results in decreased expression of JUP protein (PMID 12478657)
- Flunarizine inhibits the reaction [the compound results in increased secretion of LAMP1 protein] (PMID 19546254)
- Mibefradil inhibits the reaction [the compound results in increased secretion of LAMP1 protein] (PMID 19546254)
- [the compound co-treated with LEP protein] affects the expression of MC4R mRNA (PMID 15977195)
- [the compound co-treated with LEP protein] affects the expression of NPY5R mRNA (PMID 15977195)
- [the compound co-treated with LEP protein] affects the expression of NPY mRNA (PMID 15977195)
- [the compound co-treated with LEP protein] affects the expression of PMCH mRNA (PMID 15977195)
- [the compound co-treated with LEP protein] affects the expression of POMC mRNA (PMID 15977195)
- [the compound co-treated with LEP protein] affects the expression of SDC3 mRNA (PMID 15977195)
- estradiol 17 beta-cypionate promotes the reaction [[the compound co-treated with Gonadotropins, Equine] results in increased expression of LHB protein] (PMID 12606454)
- estradiol 17 beta-cypionate promotes the reaction [[the compound co-treated with Gonadotropins, Equine] results in increased secretion of LHB protein] (PMID 12606454)
- Estradiol inhibits the reaction [the compound results in increased expression of LHB mRNA] (PMID 21187122)
- Fursultiamin inhibits the reaction [the compound results in decreased expression of LHB mRNA] (PMID 28070105)
- Fursultiamin inhibits the reaction [the compound results in decreased expression of LHB protein] (PMID 28070105)
- Mifepristone promotes the reaction [[the compound co-treated with Gonadotropins, Equine] results in increased expression of LHB protein] (PMID 12606454)
- Pentobarbital inhibits the reaction [[the compound co-treated with Gonadotropins, Equine] results in increased expression of LHB protein] (PMID 12606454)
- [the compound co-treated with Gonadotropins, Equine] results in increased expression of LHB protein (PMID 12606454)
- the compound inhibits the reaction [8-Bromo Cyclic Adenosine Monophosphate results in increased expression of LHB mRNA] (PMID 21467749)
- the compound inhibits the reaction [Tetradecanoylphorbol Acetate results in increased expression of LHB mRNA] (PMID 21467749)
- Thioctic Acid inhibits the reaction [the compound results in decreased expression of LHB mRNA] (PMID 28070105)
- Valproic Acid inhibits the reaction [the compound results in decreased expression of LHB mRNA] (PMID 22493514)
- Valproic Acid inhibits the reaction [the compound results in decreased expression of LHB protein] (PMID 22493514)
- [the compound results in increased activity of LRAT protein] which results in increased chemical synthesis of Tretinoin (PMID 11097864)
- the compound inhibits the reaction [Etoposide results in increased expression of MDM2 protein] (PMID 15459018)
- the compound results in increased expression of and results in increased phosphorylation of and results in increased activity of MDM2 protein (PMID 15459018)
- MYC protein affects the reaction [the compound results in increased activity of TERT protein] (PMID 16327978)
- 2-methyl-2H-pyrazole-3-carboxylic acid (2-methyl-4-o-tolylazophenyl)amide inhibits the reaction [the compound results in increased expression of NFE2L2 mRNA] (PMID 23196670)
- [Resveratrol co-treated with the compound] results in increased expression of NFE2L2 (PMID 29935225)
- 1,2-bis(2-aminophenoxy)ethane N,N,N',N'-tetraacetic acid acetoxymethyl ester inhibits the reaction [the compound results in increased phosphorylation of and results in increased degradation of NFKBIA protein] (PMID 23583884)
- Nifedipine inhibits the reaction [the compound results in increased phosphorylation of and results in increased degradation of NFKBIA protein] (PMID 23583884)
- the compound results in increased phosphorylation of and results in increased degradation of NFKBIA protein (PMID 23583884)
- Resveratrol inhibits the reaction [the compound results in increased expression of NPPA mRNA] (PMID 19969063)
- Resveratrol inhibits the reaction [the compound results in increased expression of NPPB mRNA] (PMID 19969063)
- Dexamethasone inhibits the reaction [the compound results in increased activity of NQO1 protein] (PMID 7587946)
- Dexamethasone promotes the reaction [the compound results in increased expression of NQO1 mRNA] (PMID 17690134)
- Dicumarol inhibits the reaction [the compound results in increased activity of NQO1 protein] (PMID 19497421)
- Mifepristone inhibits the reaction [Dexamethasone promotes the reaction [the compound results in increased expression of NQO1 mRNA]] (PMID 17690134)
- the compound inhibits the reaction [Dexamethasone binds to NR3C1 protein] (PMID 2770702)
- the compound promotes the reaction [Camptothecin results in increased cleavage of PARP1 protein] (PMID 25843524)
- Estrogens affects the reaction [the compound results in increased expression of PGR mRNA] (PMID 15570619)
- Estrogens affects the reaction [the compound results in increased expression of PGR protein] (PMID 15570619)
- 1,2-bis(2-aminophenoxy)ethane N,N,N',N'-tetraacetic acid acetoxymethyl ester inhibits the reaction [the compound results in increased expression of PLA2G4A mRNA] (PMID 23583884)
- Nifedipine inhibits the reaction [the compound results in increased expression of PLA2G4A mRNA] (PMID 23583884)
- alpha-naphthoflavone inhibits the reaction [the compound affects the localization of PRKCB protein] (PMID 16797713)
- alpha-naphthoflavone inhibits the reaction [the compound results in increased localization of PRKCB protein] (PMID 17222441)
- RACK1 protein affects the reaction [the compound affects the localization of PRKCB protein] (PMID 16797713)
- the compound inhibits the reaction [Estradiol results in increased expression of PRL mRNA] (PMID 21187122)
- 1,2-bis(2-aminophenoxy)ethane N,N,N',N'-tetraacetic acid acetoxymethyl ester inhibits the reaction [the compound results in increased expression of PTGS2 mRNA] (PMID 23583884)
- geldanamycin inhibits the reaction [the compound results in increased expression of PTGS2 mRNA] (PMID 11133817)
- herbimycin inhibits the reaction [the compound results in increased expression of PTGS2 mRNA] (PMID 11133817)
- Nifedipine inhibits the reaction [the compound results in increased expression of PTGS2 mRNA] (PMID 23583884)
- SRC protein promotes the reaction [the compound results in increased expression of PTGS2 mRNA] (PMID 11133817)
- [the compound co-treated with 4-((1-butyl-3-phenylureido)methyl)-N-hydroxybenzamide] results in increased expression of PTGS2 mRNA (PMID 39580082)
- [the compound co-treated with Vorinostat] results in increased expression of PTGS2 mRNA (PMID 39580082)
- [the compound results in increased expression of PTGS2 mRNA] which results in increased abundance of Dinoprostone (PMID 11133817)
- alpha-naphthoflavone inhibits the reaction [the compound results in increased expression of RACK1 protein] (PMID 16797713, 17222441)
- 1,2-bis(2-aminophenoxy)ethane N,N,N',N'-tetraacetic acid acetoxymethyl ester inhibits the reaction [the compound results in increased phosphorylation of and affects the localization of RELA protein] (PMID 23583884)
- Nifedipine inhibits the reaction [the compound results in increased phosphorylation of and affects the localization of RELA protein] (PMID 23583884)
- the compound results in increased phosphorylation of and affects the localization of RELA protein (PMID 23583884)
- the compound inhibits the reaction [SLC19A1 protein results in increased uptake of Methotrexate] (PMID 20451541)
- 2-(1-(3-dimethylaminopropyl)-5-methoxyindol-3-yl)-3-(1H-indol-3-yl)maleimide inhibits the reaction [the compound results in decreased expression of SLC1A2 protein] (PMID 26988466)
- Nifedipine inhibits the reaction [the compound results in decreased expression of SLC1A2 protein] (PMID 26988466)
- Staurosporine inhibits the reaction [the compound results in decreased expression of SLC1A2 protein] (PMID 26988466)
- Resveratrol inhibits the reaction [the compound results in decreased expression of SPP1 mRNA] (PMID 11018766)
- geldanamycin inhibits the reaction [the compound results in increased localization of SRC protein] (PMID 10401681)
- Fursultiamin inhibits the reaction [the compound results in decreased expression of STAR mRNA] (PMID 28070105)
- Gonadotropins, Equine inhibits the reaction [the compound results in decreased expression of STAR mRNA] (PMID 16254025, 19276399)
- Thioctic Acid inhibits the reaction [the compound results in decreased expression of STAR mRNA] (PMID 28070105)
- the compound results in increased expression of and affects the localization of TGFB3 protein (PMID 11752688)
- 2-methyl-2H-pyrazole-3-carboxylic acid (2-methyl-4-o-tolylazophenyl)amide inhibits the reaction [the compound results in increased expression of TIPARP mRNA] (PMID 29738842)
- 1,2-bis(2-aminophenoxy)ethane N,N,N',N'-tetraacetic acid acetoxymethyl ester inhibits the reaction [the compound results in increased expression of TNF mRNA] (PMID 23583884)
- 1,2-bis(2-aminophenoxy)ethane N,N,N',N'-tetraacetic acid acetoxymethyl ester inhibits the reaction [the compound results in increased secretion of TNF protein] (PMID 23583884)
- Nifedipine inhibits the reaction [the compound results in increased expression of TNF mRNA] (PMID 23583884)
- Nifedipine inhibits the reaction [the compound results in increased secretion of TNF protein] (PMID 23583884)
- [the compound co-treated with Lipopolysaccharides] results in increased secretion of TNF protein (PMID 17934341)
- the compound results in increased expression of and results in increased secretion of TNF protein (PMID 23583884)
- alpha-naphthoflavone inhibits the reaction [the compound inhibits the reaction [leptomycin B results in increased expression of TP53 protein]] (PMID 15459018)
- the compound inhibits the reaction [Benzo(a)pyrene results in increased expression of and results in increased phosphorylation of TP53 protein] (PMID 15459018)
- the compound inhibits the reaction [Diethylnitrosamine results in increased expression of and results in increased phosphorylation of TP53 protein] (PMID 15459018)
- the compound inhibits the reaction [Etoposide results in increased expression of and results in increased phosphorylation of TP53 protein] (PMID 15459018)
- the compound inhibits the reaction [Fluorouracil results in increased expression of TP53 protein] (PMID 15459018)
- the compound inhibits the reaction [leptomycin B results in increased expression of TP53 protein] (PMID 15459018)
- the compound results in decreased expression of and results in increased phosphorylation of TP53 protein (PMID 15093247)

Effects on cell and tissue processes:
- the compound results in decreased 17-beta-hydroxysteroid dehydrogenase (NADP+) activity, in Testis (PMID 32031418)
- the compound results in decreased 3beta-hydroxysteroid dehydrogenase activity, in Testis (PMID 32031418)
- the compound results in increased acid phosphatase activity, in Testis (PMID 32031418)
- the compound results in increased alkaline phosphatase activity, in Testis (PMID 32031418)
- Cycloheximide inhibits the reaction [the compound results in increased apoptotic DNA fragmentation], in Thymocytes (PMID 2543382)
- Dactinomycin inhibits the reaction [the compound results in increased apoptotic DNA fragmentation], in Thymocytes (PMID 2543382)
- Egtazic Acid inhibits the reaction [the compound results in increased apoptotic DNA fragmentation], in Thymocytes (PMID 2543382)
- Quin2-acetoxymethyl ester inhibits the reaction [the compound results in increased apoptotic DNA fragmentation], in Thymocytes (PMID 2543382)
- the compound inhibits the reaction [Calcimycin results in increased apoptotic DNA fragmentation], in Thymocytes (PMID 2543382)
- the compound inhibits the reaction [Methylprednisolone results in increased apoptotic DNA fragmentation], in Thymocytes (PMID 2543382)
- the compound results in decreased apoptotic DNA fragmentation, in Hepatocytes, Cells, Cultured (PMID 19520675, 8640813)
- the compound results in increased apoptotic DNA fragmentation, in Thymocytes (PMID 2543382)
- 2-methyl-2H-pyrazole-3-carboxylic acid (2-methyl-4-o-tolylazophenyl)amide inhibits the reaction [the compound results in decreased apoptotic process], in Hepatocytes, Cells, Cultured (PMID 19520675)
- salubrinal inhibits the reaction [the compound results in increased apoptotic process], in PC12 Cells (PMID 24932542)
- the compound inhibits the reaction [2-Acetylaminofluorene results in increased apoptotic process], in Hepatocytes, Cells, Cultured (PMID 8640813)
- the compound results in decreased apoptotic process, in Hepatocytes, Cells, Cultured (PMID 15093247, 19520675)
- the compound results in increased apoptotic process, in PC12 Cells (PMID 24932542)
- the compound results in increased apoptotic process, in Ovarian Follicle (PMID 30172648)
- the compound results in increased apoptotic process, in Corpus Luteum (PMID 30172648)
- the compound results in increased apoptotic process, in Ovarian Follicle, Granulosa Cells (PMID 32234510)
- the compound results in increased arachidonic acid metabolic process, in Liver (PMID 32387183)
- [the compound results in increased arachidonic acid metabolic process] which results in increased abundance of 11-dehydro-thromboxane B2, in Liver (PMID 32387183)
- [the compound results in increased arachidonic acid metabolic process] which results in increased abundance of Thromboxane B2, in Liver (PMID 32387183)

Compound: Tetrachlorodibenzodioxin (MeSH D013749)
